Pathway figure: Differential Transcriptome Responses to Aflatoxin B1 in the Cecal Tonsil of Susceptible and Resistant Turkeys.
Paper: Differential Transcriptome Responses to Aflatoxin B1 in the Cecal Tonsil of Susceptible and Resistant Turkeys. Kent M. Reed, et al. Toxins (Basel). 2019 Jan;11(1):55. PMC6357151, Figure 5
Text mining of the figure suggests these Homo sapiens genes: ADCYAP1, GIP, NMB, GRP, GIPR, CHRM2, VIP, GRPR, CCKAR, SST, SSTR5, GAL, PYY, NPY2R, GLP2R, CCK

Caption: Differential expression of genes in the IPA canonical pathway “GPCR-Mediated Integration of Enteroendocrine Signaling Exemplified by an L Cell.” Genes with significantly lower expression in domesticated turkeys relative to Eastern wild birds after AFB1 treatment are denoted in green. Genes tested by qRT-PCR are outlined in orange ().
